RNA-Containing-Uridine (cpd36867) in ModelSEED biochemistry

formula C14H17N2O18P3R3, charge -3; SMILES *OP(=O)([O-])OC[C@H]1O[C@@H](n2ccc(=O)[nH]c2=O)[C@H](O)[C@@H]1OP(=O)([O-])OC[C@H]1O[C@@H](*)[C@H](O)[C@@H]1OP(=O)([O-])O*

Synonyms: an [RNA] containing uridine

MetaCyc RNA-Containing-Uridine

Consumed in:
- H2O + RNA-Containing-Uridine <=> H+ + 5Prime-OH-Terminated-RNAs + RNA-3prime-Uridine-3prime-P (rxn43104)
- RNA-Containing-Uridine <=> 5Prime-OH-Terminated-RNAs + RNA-3-Uridine-23-Cyclophosphate (rxn44282)